INO80 complex subunit D
KEGG ortholog K11668
Symbol: INO80D

Pathways
* ATP-dependent chromatin remodeling (map03082)

Functional classification
* KEGG Orthology (KO) > Brite Hierarchies > Protein families: genetic information processing > Chromosome and associated proteins
* Chromosome and associated proteins > Eukaryotic type > Chromatin remodeling factors > INO80 complex

Genes in model organisms
* Homo sapiens (human): INO80D
* Mus musculus (house mouse): Ino80d
* Rattus norvegicus (rat): Ino80d
* Danio rerio (zebrafish): ino80da, ino80db

References
* Jin J et al. A mammalian chromatin remodeling complex with similarities to the yeast INO80 complex. J Biol Chem 280:41207-12 (2005) PMID:16230350
